Reaction catalysed:
- N-terminal L-alanyl-[ribosomal protein bS18] + acetyl-CoA = N-terminal N(alpha)-acetyl-L-alanyl-[ribosomal protein bS18] + CoA + H(+)
Rhea reactions: N-terminal L-alanyl-[ribosomal protein bS18] + acetyl-CoA = N-terminal N(alpha)-acetyl-L-alanyl-[ribosomal protein bS18] + CoA + H(+) (RHEA:43756)

Swiss-Prot proteins (8 in 8 organisms):
- Bacillus subtilis (strain 168): rimI (O05517)
- Escherichia coli (strain K12): rimI (P0A944)
- Escherichia coli O157:H7: rimI (P0A946)
- Escherichia coli O6:H1 (strain CFT073 / ATCC 700928 / UPEC): rimI (P0A945)
- Haemophilus ducreyi (strain 35000HP / ATCC 700724): rimI (Q7VP85)
- Haemophilus influenzae (strain ATCC 51907 / DSM 11121 / KW20 / Rd): rimI (P44305)
- Salmonella typhimurium (strain LT2 / SGSC1412 / ATCC 700720): rimI (Q8ZJW4)
- Shigella flexneri: rimI (P0A947)

This is EC 2.3.1.266, [ribosomal protein bS18]-alanine N-acetyltransferase.
Class: Transferases (EC 2.-.-.-) > Acyltransferases (EC 2.3.-.-) > Transferring groups other than amino-acyl groups (EC 2.3.1.-)
Comments:
- The enzyme, characterized from bacteria, is specific for protein bS18, a component of the 30S ribosomal subunit. cf. EC 2.3.1.267.
- Formerly EC 2.3.1.128.
